# Sox6 (SRY (sex determining region Y)-box 6)

Organism: Mus musculus
Source: PhosphoSitePlus regulatory sites

Modified sites with a known effect (1):
- T119 phosphorylation: MNSVTFGtPERRKGS | process: apoptosis, induced | note: CDK5 post-translational regulation of Sox6 expression, CDK5 hyperactivity leading to neuronal apoptosis | PMID 24662752

Protein type: DNA-binding
UniProt: P40645
